Pltp, phospholipid transfer protein (Mus musculus)
==================================================

Lipid-related gene in the LIPID MAPS Proteome Database (LMP001598). Gene ID 18830. UniProt P55065.

Synonyms: Bpife; OD107
Alternate names: phospholipid transfer protein; lipid transfer protein II
Map Location: 2 H3 2 85.27 cM
Function: Facilitates the transfer of a spectrum of different lipid molecules, including diacylglycerol, phosphatidic acid, sphingomyelin, phosphatidylcholine, phosphatidylglycerol, cerebroside and phosphatidyl ethanolamine. Essential for the transfer of excess surface lipids from triglyceride-rich lipoproteins to HDL, thereby facilitating the formation of smaller lipoprotein remnants, contributing to the formation of LDL, and assisting in the maturation of HDL particles. PLTP also plays a key role in the uptake of cholesterol from peripheral cells and tissues that is subsequently transported to the liver for degradation and excretion. Two distinct forms of PLTP exist in plasma: an active form that can transfer PC from phospholipid vesicles to high-density lipoproteins (HDL), and an inactive form that lacks this capability (By similarity). {ECO:0000250}.
Similarity: Belongs to the BPI/LBP/Plunc superfamily. BPI/LBP family. {ECO:0000305}.
Subcellular Location: Secreted.
Tissue Specificity: Highest in lung, adipose tissue, brain, and heart.
KEGG pathways: PPAR signaling pathway
Reactome pathways: HDL-mediated lipid transport
GO function: lipid binding (IEA)
GO process: lipid transport (IEA); sperm motility (IMP); vitamin E biosynthetic process (IMP)
GO component: extracellular space (IEA)
Domains: Bactericidal permeability-increasing protein, alpha/beta domain; Lipid-binding serum glycoprotein, C-terminal; Lipid-binding serum glycoprotein, N-terminal; Lipid-binding serum glycoprotein, conserved site